Pathway: protein lipoylation via endogenous pathway
Organism: Caulobacter vibrioides (strain NA1000 / CB15N) (Caulobacter crescentus)

Class: Protein modification

Sub-pathway: protein N(6)-(lipoyl)lysine from octanoyl-[acyl-carrier-protein]
Step 2 of 2: Lipoyl synthase, gene lipA (CCNA_01809), UniProt B8GW82, EC 2.8.1.8
  [[Fe-S] cluster scaffold protein carrying a second [4Fe-4S](2+) cluster] + N(6)-octanoyl-L-lysyl-[protein] + 2 oxidized [2Fe-2S]-[ferredoxin] + 2 S-adenosyl-L-methionine + 4 H(+) = [[Fe-S] cluster scaffold protein] + N(6)-[(R)-dihydrolipoyl]-L-lysyl-[protein] + 4 Fe(3+) + 2 hydrogen sulfide + 2 5'-deoxyadenosine + 2 L-methionine + 2 reduced [2Fe-2S]-[ferredoxin] [RHEA:16585]
  Cofactors: [4Fe-4S] cluster
  Location: Cytoplasm
  Evidence for the pathway: by sequence model
